RLIG1 (Homo sapiens): relations recorded in Comparative Toxicogenomics Database
Gene-to-gene relations here were derived automatically, often by joining two papers through a shared chemical. They need not mean that one gene acts on the other.

RLIG1 has its expression controlled by NOG [PMID 27188386].
RLIG1 has its state changed by ABCB1 [PMID 25728017, 28903495]; ALAD [PMID 16341691, 19515364, 20510440, 28903495, 30025905, 30081045]; ALDH2 [PMID 28212632, 28903495]; BACH1 [PMID 28903495, 36096218]; GCLM [PMID 25728017, 28903495]; GSTT1 [PMID 25728017, 28903495]; HECTD4 [PMID 28212632, 28903495]; MT2A [PMID 22005883, 28903495]; MYL2 [PMID 28212632, 28903495]; OGA; SLC11A2 [PMID 25483413, 28903495]; SLC4A7 [PMID 17687451, 28903495]; STIM1 [PMID 24953315, 28903495]; TRPC1 [PMID 24953315, 28903495]; VDR [PMID 19515364, 20692022, 23433214, 28903495].
RLIG1 is affected by FR900359 [PMID 37730182]; N(alpha)-methyl-L-tryptophan [PMID 31054353]; Resveratrol [PMID 23557933]; T-2 toxin [PMID 31863870]; aflatoxin B1 [PMID 27153756]; all-trans-retinoic acid [PMID 33167477]; aristolochic acid A [PMID 33212167]; atrazine [PMID 22378314]; benzo[a]pyrene [PMID 27901495]; bisphenol A [PMID 25181051, 29275510, 31601247]; dicrotophos [PMID 28302478]; dorsomorphin [PMID 27188386]; enzyme inhibitor [PMID 23301498]; fulvestrant [PMID 31601247]; lead(0) [PMID 28903495]; methyl methanesulfonate [PMID 23649840]; phenylmercury acetate [PMID 26272509, 27188386]; sodium arsenite [PMID 21281968]; thimerosal [PMID 27188386]; valproic acid [PMID 23179753, 27188386].